Genetic-based biomarkers and next-generation sequencing: the future of personalized care in colorectal cancer
Genetic-based biomarkers and next-generation sequencing: the future of personalized care in colorectal cancer. Redecca Y Kim, et al. Per Med. ;8(3):331-345. PMC3646399, F2

(A) KRAS is a proto-oncogene encoding a GTPase whose mutations can result in the constitutive activation of the RAS/RAF pathway. (B) The BRAF gene encodes a serine/threonine protein kinase that operates downstream of KRAS in the RAS/RAF pathway. Mutations in BRAF lead to constitutive activation of the BRAF kinase activity regardless of RAS activity.

Possible Homo sapiens genes, matched automatically to the figure's text: MAP2K1, MAPK10, MAPK13, KRAS, MAP2K2, MAPK9, MAPK3, MAPK14, MAPK11, MAPK12, NRAS, BRAF, MAPK8, MAPK1, ARAF, HRAS, RAF1, EGF
